Organism: Streptococcus pneumoniae (strain 70585)

Sub-pathway: D-alanine from L-alanine
Step 1 of 1: Alanine racemase, gene alr (SP70585_1737), UniProt C1C8T6, EC 5.1.1.1
  L-alanine = D-alanine [RHEA:20249]
  Cofactors: pyridoxal 5'-phosphate
  Function: Catalyzes the interconversion of L-alanine and D-alanine. May also act on other amino acids.
  Evidence for the pathway: by sequence model

Pathway: D-alanine biosynthesis (amino-acid biosynthesis) in Streptococcus pneumoniae (strain 70585).
